EC 7.1.3.1: H+-exporting diphosphatase (BRENDA) (part 1 of 4)
BRENDA pathways: non-pathway related
MetaCyc pathways: (aminomethyl)phosphonate degradation; glyphosate degradation III

Protein:
- Vigna radiata, Beta vulgaris, Nicotiana tabacum, Sesamum indicum, Escherichia coli, Rhodospirillum rubrum, Ascaris lumbricoides, Toxocara canis, Arabidopsis thaliana, Toxoplasma gondii, Zea mays, Bacillus sp. PS3, Ascaris suum, Thermobifida fusca, Rhodospirillum rubrum Esmarch / Molisch / ATCC 17031, Periplaneta americana, Saccharomyces cerevisiae, Triticum aestivum, Sorghum bicolor, Zygophyllum xanthoxylon, Kalanchoe daigremontiana, Populus trichocarpa [Maeshima 1991, Gordon-Weeks 1996, Lerchl 1995, Hemalatha 2002, Schultz 2003, Schultz 2004, Yang 2004, Islam 2003, McIntosh 2002, Masuda 2002, Nakanishi 2001, Islam 2004, Serrano 2004, Seufferheld 2004, Kuo 2005, Motta 2009, Ferjani 2012, Maeshima 1990, Sarafian 1992, Lin 1986, Hedrich 1989, Pizzio 2017, Bhaskaran 2011, Khoudi 2012, Anjaneyulu 2014]
- further papers [Bao 2016, Li 2010, Segami 2018, Rea 1992, Pizzio 2015, Khadilkar 2016, Rea 1985, Sarafian 1989, White 1990, Torabian 2018, Regmi 2016, Yang 2015]
- a deep-subsurface alpha-proteobacterium isolated from North Atlantic coastal sediments; Novosphingobium aromaticivorans [Serrano 2004]
- a green non-sulfur photosynthetic bacterium; Chloroflexus aurantiacus [Serrano 2004]
- acid lime; Citrus aurantiifolia [Marsh 2001]
- cultivar Ailsa Craig; Solanum lycopersicum [Mohammed 2012]
- cultivar Berken; Vigna radiata [Britten 1992]
- cultivar Detroit Dark Red; Beta vulgaris [Schmidt 1993]
- cultivar Tom Thumb; Kalanchoe blossfeldiana [Fischer-Schliebs 1997]
- cultivar Valencia; Citrus sinensis [Marsh 2001]
- cultivar Wilczek; Vigna radiata [Maeshima 1989]
- ecotype Col-0; Arabidopsis thaliana [Hernandez 2016]
- ecotype Columbia-0; Arabidopsis thaliana [Asaoka 2016]
- hyperthermophilic bacterium; Plasmodium falciparum, Pyrobaculum aerophilum, Thermotoga maritima, Trypanosoma cruzi [McIntosh 2002]
- moderate thermophile green sulfur photosynthetic bacterium; Chlorobaculum tepidum [Serrano 2004]
- mung bean; Vigna radiata [McIntosh 2002]
- oat; Avena sativa [Wang 1986]
- obligately anaerobic firmicute; Caldanaerobacter subterraneus subsp. tengcongensis [Serrano 2004]
- plant parasite; Herpetomonas sp. [Soares Medeiros 2005]
- sweet lime; Citrus limettioides [Marsh 2001]
- two genes HVP1 and HVP10 encoding the V-PPase; Hordeum vulgare [Fukuda 2006]
- var. sativa; Pyrus communis [Amemiya 2005]
- variant Regina M49; Beta vulgaris [Davies 1992]
- variant chinensis; Iris lactea [Meng 2017]
- A0A238ML06, A0A238MN04 (A0A238ML06: isoform VHP1; A0A238MN04: isoform VHP2); Nicotiana benthamiana [Graus 2018]
- AdR44 (Q86M43) (soluble enzyme); Ascaris suum [Islam 2003]
- AVP1 (A8MQH1); Arabidopsis thaliana [Ferjani 2011]
- AVP1 (P31414); Arabidopsis thaliana [Perez-Castineira 2011, Yoon 2013]
- AVP1 (P31414), AVPL1 (Q56ZN6) (AVP1 (P31414): isozyme AVP1; isozyme AVP1, gene AVP1; AVPL1 (Q56ZN6): isozyme AVP2, gene AVPL1); Arabidopsis thaliana [Serrano 2004]
- hppA (O68460) (soluble and membrane bound form present in anaerobic phototrophic batch cultures, only soluble and no membrane bound form present in aerobic, dark grown cultures, highest level of membrane bound form in aerobic cultures grown under acute salt stress (1 M NaCl)); Rhodospirillum rubrum, Rhodospirillum rubrum S1 [Lopez-Marques 2004]
- hppA (O68460) (strain ATCC 11170, gene hppA); Rhodospirillum rubrum [Serrano 2004]
- hppA (Q8ZWI8) (a thermoproteal euryarchaeon); Pyrobaculum aerophilum [Serrano 2004]
- hppA (Q9S5X0); Thermotoga maritima [Serrano 2004]
- hppA (Q9X913) (gene hppA); Streptomyces coelicolor [Serrano 2004]
- P93409; Oryza sativa [Yoon 2013]
- PPase1 (Q9NDF0) (vacuolar-type proton translocating pyrophosphatase 1 precursor); Trypanosoma cruzi [Serrano 2004]
- Q41758 (fragment; wild-type A188 and several mutants, overview); Zea mays [Wisniewski 2004]
- Q7Z029; Trypanosoma brucei [Lemercier 2004]
- Q7Z031 (MHOM/BR/1987/BA125); Leishmania amazonensis, Leishmania amazonensis MHOM/BR/1987/BA125 [Espiau 2006]
- TVP1 (Q9BK08) (cDNA); Toxoplasma gondii, Toxoplasma gondii RH [Drozdowicz 2003]

Natural substrates and products:
- VSP1 is not essential for Leishmania promastigote growth and macrophage infection but for metacyclogenesis, VSP1 is essential to maintain virulence in mice; Leishmania amazonensis, Leishmania amazonensis MHOM/BR/1987/BA125 [Espiau 2006]
- the enzyme acts as diphosphate-dependent H+-translocation pump, the organism regulates the intracellular distribution of H+ and Ca2+ in the plant host cell, mechanism; Herpetomonas sp. [Soares Medeiros 2005]
- the hormones abscisic acid, auxin, and 2,4-dinitrophenol are responsible for regulation of the inorganic pyrophosphatase enzyme activity, overview; Hordeum vulgare [Fukuda 2006]
- 2 phosphate + H+[side 2] <=> diphosphate + H2O + H+[side 1]; Arabidopsis thaliana, Vigna radiata [Khadilkar 2016, Regmi 2016]
- diphosphate + H2O + H+[side 1] -> 2 phosphate + H+[side 2]; Vigna radiata, Herpetomonas sp., Zea mays, Arabidopsis thaliana, Solanum lycopersicum, Beta vulgaris, Saccharomyces cerevisiae, Kalanchoe blossfeldiana, Oryza sativa, Triticum aestivum, Sorghum bicolor, Nicotiana benthamiana, Citrus sinensis, Citrus aurantiifolia, Citrus limettioides, Zygophyllum xanthoxylon, Kalanchoe daigremontiana, Iris lactea, Populus trichocarpa [Kuo 2005, Soares Medeiros 2005, Wisniewski 2004, Perez-Castineira 2011, Ferjani 2011, Ferjani 2012, Mohammed 2012, Schmidt 1993, Maeshima 1990, Sarafian 1992, Lin 1986, Fischer-Schliebs 1997, Hedrich 1989, Asaoka 2016, Hernandez 2016, Pizzio 2017, Yoon 2013, Maeshima 1989, Britten 1992, Bhaskaran 2011, Khoudi 2012, Anjaneyulu 2014, Graus 2018, Marsh 2001, Bao 2016]
- diphosphate + H2O + H+[side 1] -> 2 phosphate + H+[side 2]; further papers [Li 2010, Segami 2018, Rea 1992, Pizzio 2015, Rea 1985, Sarafian 1989, White 1990, Torabian 2018, Davies 1992, Meng 2017, Yang 2015]
- diphosphate + H2O + H+[side 1] -> 2 phosphate + H+[side 2] (H+-pump); Avena sativa, Vigna radiata, Beta vulgaris [Wang 1986, Maeshima 1991, Gordon-Weeks 1996]
- diphosphate + H2O + H+[side 1] -> 2 phosphate + H+[side 2] (V-PPase, localized in plant vacuolar membranes, translocates H+ into the vacuoles in conjunction with the vacuolar H+-ATPase, VATPase, EC 3.6.1.3, regulation, overview); Hordeum vulgare [Fukuda 2006]
- diphosphate + H2O + H+[side 1] -> 2 phosphate + H+[side 2] (actual substrate is magnesium diphosphate or dimagnesium diphosphate); Vigna radiata, Beta vulgaris [Maeshima 1991, Gordon-Weeks 1996]
- diphosphate + H2O + H+[side 1] -> 2 phosphate + H+[side 2] (important for energy metabolism, provides energy for biosynthetic reactions); Sesamum indicum [Hemalatha 2002]
- diphosphate + H2O + H+[side 1] -> 2 phosphate + H+[side 2] (important for energy metabolism, provides energy for biosynthetic reactions, diphosphate hydrolysis dependent proton translocation); Escherichia coli, Rhodospirillum rubrum, Ascaris lumbricoides, Ascaris suum, Toxocara canis, Rhodospirillum rubrum S1, Toxoplasma gondii, Toxoplasma gondii RH [Schultz 2003, Schultz 2004, Islam 2003, Lopez-Marques 2004, Drozdowicz 2003, Islam 2004]
- diphosphate + H2O + H+[side 1] -> 2 phosphate + H+[side 2] (important for energy metabolism, provides energy for biosynthetic reactions, diphosphate hydrolysis dependent proton translocation from cytosol to vacuole lumen); Vigna radiata [Yang 2004]
- diphosphate + H2O + H+[side 1] -> 2 phosphate + H+[side 2] (important for energy metabolism, provides energy for biosynthetic reactions, proton translocation through membrane provides a source of energy); Zea mays, Arabidopsis thaliana, Trypanosoma cruzi, Vigna radiata, Plasmodium falciparum, Rhodospirillum rubrum, Thermotoga maritima, Pyrobaculum aerophilum, Toxoplasma gondii [McIntosh 2002]
- diphosphate + H2O + H+[side 1] -> 2 phosphate + H+[side 2] (important for energy metabolism, provides energy for biosynthetic reactions, reaction coupled with proton pumping through the vacuole membrane); Vigna radiata [Nakanishi 2001]
- diphosphate + H2O + H+[side 1] -> 2 phosphate + H+[side 2] (the enzyme and its proton pumping activity have important roles in the accumulation of sugars in vacuoles, the enzyme expression is regulated by phytohormones in a complex manner); Pyrus communis [Amemiya 2005]
- diphosphate + H2O + H+[side 1] <=> 2 phosphate + H+[side 2]; Arabidopsis thaliana, Vigna radiata [Khadilkar 2016, Regmi 2016]
- diphosphate + H2O + H+[side 1] <=> 2 phosphate + H+[side 2] (the enzyme has two distinct roles depending on its location acting as an intracellular proton pump in acidocalcisomes but in diphosphate synthesis in the chromatophore membranes); Rhodospirillum rubrum, Rhodospirillum rubrum Esmarch / Molisch / ATCC 17031 [Seufferheld 2004]
- diphosphate + H2O -> 2 phosphate; Leishmania amazonensis, Leishmania amazonensis MHOM/BR/1987/BA125 [Espiau 2006]
- diphosphate + H2O -> 2 phosphate (important for energy metabolism, provides energy for biosynthetic reactions); Bacillus sp. PS3 [Masuda 2002]
- diphosphate + H2O -> 2 phosphate (important for energy metabolism, provides energy for biosynthetic reactions, essential for growth of bloodstream forms in mammalian host); Trypanosoma brucei [Lemercier 2004]
- polyphosphate + H2O -> ? (polyphosphate of 28 residues, hydrolyzed only in the presence of Zn2+, central role in the regulation of polyphosphate metabolism, supports recovery from hypoosmotic stress); Trypanosoma brucei [Lemercier 2004]
- polyphosphate-n28 + H2O -> ?; Leishmania amazonensis, Leishmania amazonensis MHOM/BR/1987/BA125 [Espiau 2006]
- triphosphate + H2O -> 3 phosphate; Leishmania amazonensis [Espiau 2006]

Substrates and products:
- proton-translocation activities are assayed by monitoring the fluorescence quenching of 9-amino-6-chloro-2-methoxyacridine; Arabidopsis thaliana [Perez-Castineira 2011]
- the enzyme acts as diphosphate-dependent H+-translocation pump dependent on K+ in acidic vacuoles; Herpetomonas sp. [Soares Medeiros 2005]
- the enzyme also shows H+-translocation activity; Vigna radiata [Kuo 2005]
- the enzyme is a membrane H+-pump; Rhodospirillum rubrum, Rhodospirillum rubrum Esmarch / Molisch / ATCC 17031 [Seufferheld 2004]
- the enzyme is unable to catalyze the hydrolysis of Mg(H2O)4-imidodiphosphate and Co(NH3)4-imidodiphosphate; Saccharomyces cerevisiae [Lin 1986]
- trimetaphosphate and tripolyphosphate are hydrolyzed with 2% of the rate with diphosphate, no other phosphorylated compounds are hydrolyzed; Sesamum indicum [Hemalatha 2002]
- Co(NH3)4-thiodiphosphate + H2O + H+[side 1] -> ?; Saccharomyces cerevisiae [Lin 1986]
- Cr(H2O)4-thiodiphosphate + H2O + H+[side 1] -> ?; Saccharomyces cerevisiae [Lin 1986]
- diphosphate + H2O + H+[side 1] -> 2 phosphate + H+[side 2]; Avena sativa, Sesamum indicum, Escherichia coli, Rhodospirillum rubrum, Vigna radiata, Ascaris lumbricoides, Ascaris suum, Toxocara canis, Zea mays, Arabidopsis thaliana, Trypanosoma cruzi, Plasmodium falciparum, Thermotoga maritima, Pyrobaculum aerophilum, Toxoplasma gondii, Rhodospirillum rubrum S1, Toxoplasma gondii RH, Pyrus communis, Hordeum vulgare, Periplaneta americana [Wang 1986, Hemalatha 2002, Schultz 2003, Schultz 2004, Yang 2004, Islam 2003, McIntosh 2002, Lopez-Marques 2004, Nakanishi 2001, Drozdowicz 2003, Islam 2004, Amemiya 2005, Fukuda 2006, Motta 2009]
- diphosphate + H2O + H+[side 1] -> 2 phosphate + H+[side 2] (diphosphate in form of Mg-diphosphate); Vigna radiata [Maeshima 1991]
- diphosphate + H2O + H+[side 1] <=> 2 phosphate + H+[side 2]; Rhodospirillum rubrum, Rhodospirillum rubrum Esmarch / Molisch / ATCC 17031 [McIntosh 2002, Seufferheld 2004]
- diphosphate + H2O -> 2 phosphate; Bacillus sp. PS3, Trypanosoma brucei [Masuda 2002, Lemercier 2004]
- diphosphate + H2O -> 2 phosphate (Mg2+ is absolutely required for determination of substrate specificity); Leishmania amazonensis, Leishmania amazonensis MHOM/BR/1987/BA125 [Espiau 2006]
- Mg(H2O)4-diphosphate + H2O + H+[side 1] -> ?; Saccharomyces cerevisiae [Lin 1986]
- Mg(H2O)4-thiodiphosphate + H2O + H+[side 1] -> ? (17% activity compared to Mg(H2O)4-diphosphate); Saccharomyces cerevisiae [Lin 1986]
- polyphosphate + H2O -> ? (polyphosphate of 28 residues, poor substrate, hydrolyzed only in the presence of Zn2+); Trypanosoma brucei [Lemercier 2004]
- polyphosphate-n28 + H2O -> ? (chain length of 28 phosphates); Leishmania amazonensis, Leishmania amazonensis MHOM/BR/1987/BA125 [Espiau 2006]
- tripolyphosphate + H2O -> ? (hydrolyzed only in the presence of Zn2+); Trypanosoma brucei [Lemercier 2004]

Metals and ions:
- Co2+ and Ca2+ have no stimulatory effect on the enzyme activity; Vigna radiata [Maeshima 1989]
- isozyme AVP2 is K+-insensitive; Arabidopsis thaliana [Serrano 2004]
- not stimulated by Na+; Vigna radiata [Britten 1992]
- other metal ions can partially replace Mg2+, activation decreases in the order Mg2+, Co2+, Cu2+, Fe2+, Zn2+, Mn2+; Ascaris suum [Islam 2004]
- Ca2+ (CaCl2 at 0.1 mM favors the formation of large complexes); Trypanosoma brucei [Lemercier 2004]
- Co2+ (35% of the activity with Mg2+); Ascaris suum [Islam 2004]
- Cu2+ (35% of the activity with Mg2+); Ascaris suum [Islam 2004]
- K+ (2-3fold activation); Toxoplasma gondii [Drozdowicz 2003]
- K+ (enzyme activity is maximal in the presence of K+ (K50 approximately 3 mM)); Kalanchoe daigremontiana [White 1990]
- K+ (for maximum activity, the purified enzyme requires 50 mM K+); Vigna radiata [Maeshima 1989]
- K+ (required for activity); Avena sativa, Beta vulgaris, Vigna radiata [Wang 1986, Gordon-Weeks 1996]
- K+ (required for diphosphate-dependent H+-uptake); Herpetomonas sp. [Soares Medeiros 2005]
- K+ (required, preferred monovalent cation); Vigna radiata [Kuo 2005]
- K+ (slight activation); Sesamum indicum [Hemalatha 2002]
- K+ (stimulates the normophilic isozyme AVP1); Arabidopsis thaliana [Serrano 2004]
- K+ (substrate hydrolysis is maximally stimulated by K+); Vigna radiata [Britten 1992]
- K+ (the enzyme is most stimulated by K+. KCl and K2SO4 support similar rates of diphosphate hydrolysis and diphosphate-dependent proton translocation); Beta vulgaris [Rea 1985]
- Mg2+; Avena sativa, Vigna radiata [Wang 1986, Gordon-Weeks 1996]
- Mg2+ (VSP1 is dependent on divalent cations Mg2+ or Zn2+, Mg2+ is absolutely required for determination of substrate specificity and cannot be substituted by other metal ions); Leishmania amazonensis [Espiau 2006]
- Mg2+ (dependent on, maximum activity is obtained in the presence of 5 mM Mg2+, no diphosphate hydrolysis is detected in the absence of Mg2+); Periplaneta americana [Motta 2009]
- Mg2+ (for maximum activity, the purified enzyme requires 1 mM Mg2+); Vigna radiata [Maeshima 1989]
- Mg2+ (required); Escherichia coli, Rhodospirillum rubrum, Vigna radiata, Ascaris lumbricoides, Toxocara canis, Zea mays, Arabidopsis thaliana, Trypanosoma cruzi, Plasmodium falciparum, Thermotoga maritima, Pyrobaculum aerophilum, Toxoplasma gondii, Bacillus sp. PS3, Trypanosoma brucei [Schultz 2003, Schultz 2004, Yang 2004, Islam 2003, McIntosh 2002, Lopez-Marques 2004, Masuda 2002, Drozdowicz 2003, Lemercier 2004]
- Mg2+ (required for activity); Vigna radiata, Beta vulgaris [Maeshima 1991, Schmidt 1993]
- Mg2+ (required for activity and stability); Vigna radiata [Maeshima 1991, Nakanishi 2001]
- Mg2+ (required, highest activity at 5 mM); Ascaris suum [Islam 2004]
- Mg2+ (required, highest activity at 5 mM, decrease of activity at higher concentrations); Ascaris suum [Islam 2003]
- Mg2+ (required, highest activity with a Mg2+/diphosphate ratio of 2); Sesamum indicum [Hemalatha 2002]
- Mg2+ (required, the ER H+-pyrophosphatase requires higher concentrations as the vacuolar H+-pyrophosphatase); Vigna radiata [Kuo 2005]
- Mg2+ (the enzyme has a requirement for a Mg/diphosphate complex as substrate and free Mg2+ for activation. Half-maximal enzyme activity occurs at free 1.1 mM Mg2+); Kalanchoe daigremontiana [White 1990]
- Mg2+ (the enzyme is activated by MgATP or inorganic Mg diphosphate); Beta vulgaris [Hedrich 1989]
- Mn2+ (slight stimulatory effect at 1 mM Mn2+); Vigna radiata [Maeshima 1989]
- Na+ (NaCl has a small stimulatory effect (139% compared to the control) on diphosphate hydrolysis and diphosphate-dependent proton translocation); Beta vulgaris [Rea 1985]
- Na+ (half-maximal activity at 12 mM Na+); Kalanchoe daigremontiana [White 1990]
- Rb+; Avena sativa [Wang 1986]
- Rb+ (substrate hydrolysis is maximally stimulated by Rb+); Vigna radiata [Britten 1992]
- Zn2+ (VSP1 is dependent on divalent cations Mg2+ or Zn2+); Leishmania amazonensis [Espiau 2006]
- Zn2+ (required for the hydrolysis of tripolyphosphate and polyphosphate); Trypanosoma brucei [Lemercier 2004]

References:
[Wang 1986] Wang, Y.; Leigh, R.A.; Kaestner, K.H.; Sze, H. Electrogenic H+-pumping pyrophosphatase in tonoplast vesicles of oat roots (1986), Plant Physiol., 81, 497-502.
[Maeshima 1991] Maeshima, M. H+-translocating inorganic pyrophosphatase of plant vacuoles. Inhibition by Ca2+, stabilization by Mg2+ and immunological comparison with other inorganic pyrophosphatases (1991), Eur. J. Biochem., 196, 11-17.
[Gordon-Weeks 1996] Gordon-Weeks, R.; Steele, S.H.; Leigh, R.A. The role of magnesium, pyrophosphate, and their complexes as substrates and activators of the vacuolar H+-pumping inorganic pyrophosphatase (1996), Plant Physiol., 111, 195-202.
[Lerchl 1995] Lerchl, J.; Konig, S.; Zrenner, R.; Sonnewald, U. Molecular cloning, characterization and expression analysis of isoforms encoding tonoplast-bound proton-translocating inorganic pyrophosphatase in tobacco (1995), Plant Mol. Biol., 29, 833-840.
[Hemalatha 2002] Hemalatha, K.P.; Prasad, D.S. Purification, physicochemical properties, and subcellular location of alkaline inorganic pyrophosphatase from sesame (Sesamum indicum L.) cotyledons (2002), Biochem. Cell Biol., 80, 215-224.
[Schultz 2003] Schultz, A.; Baltscheffsky, M. Properties of mutated Rhodospirillum rubrum H+-pyrophosphatase expressed in Escherichia coli (2003), Biochim. Biophys. Acta, 1607, 141-151.
[Schultz 2004] Schultz, A.; Baltscheffsky, M. Inhibition studies on Rhodospirillum rubrum H(+)-pyrophosphatase expressed in Escherichia coli (2004), Biochim. Biophys. Acta, 1656, 156-165.
[Yang 2004] Yang, S.J.; Jiang, S.S.; Hsiao, Y.Y.; Van, R.C.; Pan, Y.J.; Pan, R.L. Thermoinactivation analysis of vacuolar H(+)-pyrophosphatase (2004), Biochim. Biophys. Acta, 1656, 88-95.
[Islam 2003] Islam, M.K.; Miyoshi, T.; Kasuga-Aoki, H.; Isobe, T.; Arakawa, T.; Matsumoto, Y.; Tsuji, N. Inorganic pyrophosphatase in the roundworm Ascaris and its role in the development and molting process of the larval stage parasites (2003), Eur. J. Biochem., 270, 2814-2826.
[McIntosh 2002] McIntosh, M.T.; Vaidya, A.B. Vacuolar type H+ pumping pyrophosphatases of parasitic protozoa (2002), Int. J. Parasitol., 32, 1-14.
[Lopez-Marques 2004] Lopez-Marques, R.L.; Perez-Castineira, J.R.; Losada, M.; Serrano, A. Differential regulation of soluble and membrane-bound inorganic pyrophosphatases in the photosynthetic bacterium Rhodospirillum rubrum provides insights into pyrophosphate-based stress bioenergetics (2004), J. Bacteriol., 186, 5418-5426.
[Masuda 2002] Masuda, H.; Uchiumi, T.; Wada, M.; Ichiba, T.; Hachimori, A. Effects of replacement of prolines with alanines on the catalytic activity and thermostability of inorganic pyrophosphatase from thermophilic bacterium PS-3 (2002), J. Biochem., 131, 53-58.
[Nakanishi 2001] Nakanishi, Y.; Saijo, T.; Wada, Y.; Maeshima, M. Mutagenic analysis of functional residues in putative substrate-binding site and acidic domains of vacuolar H+-pyrophosphatase (2001), J. Biol. Chem., 276, 7654-7660.
[Drozdowicz 2003] Drozdowicz, Y.M.; Shaw, M.; Nishi, M.; Striepen, B.; Liwinski, H.A.; Roos, D.S.; Rea, P.A. Isolation and characterization of TgVP1, a type I vacuolar H+-translocating pyrophosphatase from Toxoplasma gondii. The dynamics of subcellular localization and the cellular effects of a diphosphonate inhibitor (2003), J. Biol. Chem., 278, 1075-1085.
[Lemercier 2004] Lemercier, G.; Espiau, B.; Ruiz, F.A.; Vieira, M.; Luo, S.; Baltz, T.; Docampo, R.; Bakalara, N. A pyrophosphatase regulating polyphosphate metabolism in acidocalcisomes is essential for Trypanosoma brucei virulence in mice (2004), J. Biol. Chem., 279, 3420-3425.
[Islam 2004] Islam, K.M.; Miyoshi, T.; Isobe, T.; Kasuga-Aoki, H.; Arakawa, T.; Matsumoto, Y.; Yokomizo, Y.; Tsuji, N. Temperature and metal ions-dependent activity of the family I inorganic pyrophosphatase from the swine roundworm Ascaris suum (2004), J. Vet. Med. Sci., 66, 221-223.
[Serrano 2004] Serrano, A.; Perez-Castineira, J.R.; Baltscheffsky, H.; Baltscheffsky, M. Proton-pumping inorganic pyrophosphatases in some archaea and other extremophilic prokaryotes (2004), J. Bioenerg. Biomembr., 36, 127-133.
[Seufferheld 2004] Seufferheld, M.; Lea, C.R.; Vieira, M.; Oldfield, E.; Docampo, R. The H(+)-pyrophosphatase of Rhodospirillum rubrum is predominantly located in polyphosphate-rich acidocalcisomes (2004), J. Biol. Chem., 279, 51193-51202.
[Espiau 2006] Espiau, B.; Lemercier, G.; Ambit, A.; Bringaud, F.; Merlin, G.; Baltz, T.; Bakalara, N. A soluble pyrophosphatase, a key enzyme for polyphosphate metabolism in Leishmania (2006), J. Biol. Chem., 281, 1516-1523.
[Amemiya 2005] Amemiya, T.; Kawai, Y.; Yamaki, S.; Shiratake, K. Enhancement of vacuolar H+-ATPase and H+-pyrophosphatase expression by phytohormones in pear fruit (2005), J. Jpn. Soc. Horticult. Sci., 74, 353-360.
[Kuo 2005] Kuo, S.Y.; Chien, L.F.; Hsiao, Y.Y.; Van Ru, C.; Yan, K.H.; Liu, P.F.; Mao, S.J.; Pan, R.L. Proton pumping inorganic pyrophosphatase of endoplasmic reticulum-enriched vesicles from etiolated mung bean seedlings (2005), J. Plant Physiol., 162, 129-138.
[Soares Medeiros 2005] Soares Medeiros, L.C.; Moreira, B.L.; Miranda, K.; de Souza, W.; Plattner, H.; Hentschel, J.; Barrabin, H. A proton pumping pyrophosphatase in acidocalcisomes of Herpetomonas sp. (2005), Mol. Biochem. Parasitol., 140, 175-182.
[Wisniewski 2004] Wisniewski, J.P.; Rogowsky, P.M. Vacuolar H+-translocating inorganic pyrophosphatase (Vpp1) marks partial aleurone cell fate in cereal endosperm development (2004), Plant Mol. Biol., 56, 325-337.
[Fukuda 2006] Fukuda, A.; Tanaka, Y. Effects of ABA, auxin, and gibberellin on the expression of genes for vacuolar H+ -inorganic pyrophosphatase, H+ -ATPase subunit A, and Na+/H+ antiporter in barley (2006), Plant Physiol. Biochem., 44, 351-358.
[Motta 2009] Motta, L.S.; Ramos, I.B.; Gomes, F.M.; de Souza, W.; Champagne, D.E.; Santiago, M.F.; Docampo, R.; Miranda, K.; Machado, E.A. Proton-pyrophosphatase and polyphosphate in acidocalcisome-like vesicles from oocytes and eggs of Periplaneta americana (2009), Insect Biochem. Mol. Biol., 39, 198-206.
[Perez-Castineira 2011] Perez-Castineira, J.R.; Hernandez, A.; Drake, R.; Serrano, A. A plant proton-pumping inorganic pyrophosphatase functionally complements the vacuolar ATPase transport activity and confers bafilomycin resistance in yeast (2011), Biochem. J., 437, 269-278.
[Ferjani 2011] Ferjani, A.; Segami, S.; Horiguchi, G.; Muto, Y.; Maeshima, M.; Tsukaya, H. Keep an eye on PPi: the vacuolar-type H+-pyrophosphatase regulates postgerminative development in Arabidopsis (2011), Plant Cell, 23, 2895-2908.
[Ferjani 2012] Ferjani, A.; Segami, S.; Horiguchi, G.; Sakata, A.; Maeshima, M.; Tsukaya, H. Regulation of pyrophosphate levels by H+-PPase is central for proper resumption of early plant development (2012), Plant Signal. Behav., 7, 38-42.
[Mohammed 2012] Mohammed, S.A.; Nishio, S.; Takahashi, H.; Shiratake, K.; Ikeda, H.; Kanahama, K.; Kanayama, Y. Role of Vacuolar H+-inorganic pyrophosphatase in tomato fruit development (2012), J. Exp. Bot., 63, 5613-5621.
[Schmidt 1993] Schmidt, A.L.; Briskin, D.P. Energy transduction in tonoplast vesicles from red beet (Beta vulgaris L.) storage tissue H+/substrate stoichiometries for the H+-ATPase and H+-PPase (1993), Arch. Biochem. Biophys., 301, 165-173 .
[Maeshima 1990] Maeshima, M. Oligomeric structure of H+-translocating inorganic pyrophosphatase of plant vacuoles (1990), Biochem. Biophys. Res. Commun., 168, 1157-1162 .
[Sarafian 1992] Sarafian, V.; Potier, M.; Poole, R.J. Radiation-inactivation analysis of vacuolar H+-ATPase and H+-pyrophosphatase from Beta vulgaris L. Functional sizes for substrate hydrolysis and for H+ transport (1992), Biochem. J., 283, 493-497 .
[Lin 1986] Lin, I.; Knight, W.B.; Hsueh, A.; Dunaway-Mariano, D. Investigation of the regiospecificity and stereospecificity of proton transfer in the yeast inorganic pyrophosphatase catalyzed reaction (1986), Biochemistry, 25, 4688-4692 .
[Fischer-Schliebs 1997] Fischer-Schliebs, E.; Mariaux, J.; Lüttge, U. Stimulation of H+-transport activity of vacuolar H+-ATPase by activation of H+-PPase in Kalanchoe blossfeldiana (1997), Biol. Plant., 39, 169-177 .
[Hedrich 1989] Hedrich, R.; Kurkdjian, A.; Guern, J.; Fluegge, U.I. Comparative studies on the electrical properties of the H+ translocating ATPase and pyrophosphatase of the vacuolar-lysosomal compartment (1989), EMBO J., 8, 2835-2841 .
[Asaoka 2016] Asaoka, M.M.; Segami, S.; Ferjani, A.; Maeshima, M. Contribution of PPi-hydrolyzing function of vacuolar H+-pyrophosphatase in vegetative growth of Arabidopsis evidenced by expression of uncoupling mutated enzymes (2016), Front. Plant Sci., 7, 415 .
[Hernandez 2016] Hernandez, A.; Herrera-Palau, R.; Madronal, J.M.; Albi, T.; Lopez-Lluch, G.; Perez-Castineira, J.R.; Navas, P.; Valverde, F.; Serrano, A. Vacuolar H+-pyrophosphatase AVP1 is involved in amine fungicide tolerance in Arabidopsis thaliana and provides tridemorph resistance in yeast (2016), Front. Plant Sci., 7, 85 .
[Pizzio 2017] Pizzio, G.A.; Hirschi, K.D.; Gaxiola, R.A. Conjecture regarding posttranslational modifications to the Arabidopsis type I proton-pumping pyrophosphatase (AVP1) (2017), Front. Plant Sci., 8, 1572 .
[Yoon 2013] Yoon, H.S.; Kim, S.Y.; Kim, I.S. Stress response of plant H+-PPase-expressing transgenic Escherichia coli and Saccharomyces cerevisiae a potentially useful mechanism for the development of stress-tolerant organisms (2013), J. Appl. Genet., 54, 129-133 .
[Maeshima 1989] Maeshima, M.; Yoshida, S. Purification and properties of vacuolar membrane proton-translocating inorganic pyrophosphatase from mung bean (1989), J. Biol. Chem., 264, 20068-20073 .
[Britten 1992] Britten, C.J.; Zhen, R.G.; Kim, E.J.; Rea, P.A. Reconstitution of transport function of vacuolar H+-translocating inorganic pyrophosphatase (1992), J. Biol. Chem., 267, 21850-21855 .
[Bhaskaran 2011] Bhaskaran, S.; Savithramma, D.L. Co-expression of Pennisetum glaucum vacuolar Na+/H+ antiporter and Arabidopsis H+-pyrophosphatase enhances salt tolerance in transgenic tomato (2011), J. Exp. Bot., 62, 5561-5570 .
[Khoudi 2012] Khoudi, H.; Maatar, Y.; Gouiaa, S.; Masmoudi, K. Transgenic tobacco plants expressing ectopically wheat H+-pyrophosphatase (H+-PPase) gene TaVP1 show enhanced accumulation and tolerance to cadmium (2012), J. Plant Physiol., 169, 98-103 .
[Anjaneyulu 2014] Anjaneyulu, E.; Reddy, P.S.; Sunita, M.S.; Kishor, P.B.; Meriga, B. Salt tolerance and activity of antioxidative enzymes of transgenic finger millet overexpressing a vacuolar H+-pyrophosphatase gene (SbVPPase) from Sorghum bicolor (2014), J. Plant Physiol., 171, 789-798 .
[Graus 2018] Graus, D.; Konrad, K.R.; Bemm, F.; Patir Nebioglu, M.G.; Lorey, C.; Duscha, K.; Guethoff, T.; Herrmann, J.; Ferjani, A.; Cuin, T.A.; Roelfsema, M.R.G.; Schumacher, K.; Neuhaus, H.E.; Marten, I.; Hedrich, R. High V-PPase activity is beneficial under high salt loads, but detrimental without salinity (2018), New Phytol., 219, 1421-1432 .
[Marsh 2001] Marsh, K.; Gonzalez, P.; Echeverria, E. Partial characterization of H+-translocating inorganic pyrophosphatase from 3 citrus varieties differing in vacuolar pH (2001), Physiol. Plant., 111, 519-526 .
[Bao 2016] Bao, A.K.; Du, B.Q.; Touil, L.; Kang, P.; Wang, Q.L.; Wang, S.M. Co-expression of tonoplast cation/H+ antiporter and H+-pyrophosphatase from xerophyte Zygophyllum xanthoxylum improves alfalfa plant growth under salinity, drought and field conditions (2016), Plant Biotechnol. J., 14, 964-975 .
[Li 2010] Li, Z.; Baldwin, C.M.; Hu, Q.; Liu, H.; Luo, H. Heterologous expression of Arabidopsis H+-pyrophosphatase enhances salt tolerance in transgenic creeping bentgrass (Agrostis stolonifera L.) (2010), Plant Cell Environ., 33, 272-289 .
[Segami 2018] Segami, S.; Asaoka, M.; Kinoshita, S.; Fukuda, M.; Nakanishi, Y.; Maeshima, M. Biochemical, structural and physiological characteristics of vacuolar H+-pyrophosphatase (2018), Plant Cell Physiol., 59, 1300-1308 .
[Rea 1992] Rea, P.A.; Britten, C.J.; Sarafian, V. Common identity of substrate binding subunit of vacuolar H+-translocating inorganic pyrophosphatase of higher plant cells (1992), Plant Physiol., 100, 723-732 .
[Pizzio 2015] Pizzio, G.A.; Paez-Valencia, J.; Khadilkar, A.S.; Regmi, K.; Patron-Soberano, A.; Zhang, S.; Sanchez-Lares, J.; Furstenau, T.; Li, J.; Sanchez-Gomez, C.; Valencia-Mayoral, P.; Yadav, U.P.; Ayre, B.G.; Gaxiola, R.A. Arabidopsis type I proton-pumping pyrophosphatase expresses strongly in phloem, where it is required for pyrophosphate metabolism and photosynthate partitioning (2015), Plant Physiol., 167, 1541-1553 .
[Khadilkar 2016] Khadilkar, A.S.; Yadav, U.P.; Salazar, C.; Shulaev, V.; Paez-Valencia, J.; Pizzio, G.A.; Gaxiola, R.A.; Ayre, B.G. Constitutive and companion cell-specific overexpression of AVP1, encoding a proton-pumping pyrophosphatase, enhances biomass accumulation, phloem loading, and long-distance transport (2016), Plant Physiol., 170, 401-414 .
[Rea 1985] Rea, P.A.; Poole, R.J. Proton-translocating inorganic pyrophosphatase in red beet (Beta vulgaris L.) tonoplast vesicles (1985), Plant Physiol., 77, 46-52 .
[Sarafian 1989] Sarafian, V.; Poole, R.J. Purification of an H+-translocating inorganic pyrophosphatase from vacuole membranes of red beet (1989), Plant Physiol., 91, 34-38 .
[White 1990] White, P.J.; Marshall, J.; Smith, J.A. Substrate kinetics of the tonoplast H+-translocating inorganic pyrophosphatase and its activation by free Mg (1990), Plant Physiol., 93, 1063-1070 .
[Torabian 2018] Torabian, S.; Farhangi-Abriz, S.; Rathjen, J. Biochar and lignite affect H+-ATPase and H+-PPase activities in root tonoplast and nutrient contents of mung bean under salt stress (2018), Plant Physiol. Biochem., 129, 141-149 .
[Regmi 2016] Regmi, K.C.; Pizzio, G.A.; Gaxiola, R.A. Structural basis for the reversibility of proton pyrophosphatase (2016), Plant Signal. Behav., 11, e1231294 .
[Davies 1992] Davies, J.M.; Poole, R.J.; Rea, P.A.; Sanders, D. Potassium transport into plant vacuoles energized directly by a proton-pumping inorganic pyrophosphatase (1992), Proc. Natl. Acad. Sci. USA, 89, 11701-11705 .
[Meng 2017] Meng, L.; Li, S.; Guo, J.; Guo, Q.; Mao, P.; Tian, X. Molecular cloning and functional characterisation of an H+-pyrophosphatase from Iris lactea (2017), Sci. Rep., 7, 17779 .
[Yang 2015] Yang, Y.; Tang, R.J.; Li, B.; Wang, H.H.; Jin, Y.L.; Jiang, C.M.; Bao, Y.; Su, H.Y.; Zhao, N.; Ma, X.J.; Yang, L.; Chen, S.L.; Cheng, X.H.; Zhang, H.X. Overexpression of a Populus trichocarpa H+-pyrophosphatase gene PtVP1.1 confers salt tolerance on transgenic poplar (2015), Tree Physiol., 35, 663-677 .